Organism: Homo sapiens
Source: DisGeNet, disease

Members (40):
ACAA2, ACO2, AKR1B1, ALAD, ALB, APC, CCL2, CES3, CHPT1, CYB5A, EBF1, EDN1, EIF2AK1, FBLN5, FGFR4, GABRB1, GNRH1, IFRD1, IGFBP6, LCN2, LCT, LIM2, MDH1, MT2A, MT3, PLA2G4A, PRDX6, PROS1, PSMA4, RAMP2, S100A4, S100A9, SEPTIN5, SERPINC1, SERPINH1, SLC25A11, SOD2, THBD, TIMP1, TSPAN8

Category: Respiratory Distress Syndrome, Adult